Transcription factor: HOXA7 (homeobox A7)
Species: Homo sapiens
Database: OmniPath curated transcription factor targets

Targets, with the resources that list them (5):
- CDH1 (cadherin 1): CollecTRI, DoRothEA, TRRUST; PMID 11742062
- IVL (involucrin): CollecTRI, DoRothEA, ExTRI, NTNU.Curated, SIGNOR, TRRUST; PMID 11435435
- KRT10 (keratin 10): CollecTRI, DoRothEA, SIGNOR, TRRUST; PMID 11435435
- TERT (telomerase reverse transcriptase): CollecTRI, DoRothEA, TRRUST; PMID 20686504
- VIM (vimentin): CollecTRI, DoRothEA, TRRUST; PMID 11742062
